Left side:
- N(4)-acetyl-2'-O-methylcytidine: CHEBI:760574; formula C12H17N3O6, charge 0
- 2-oxoglutarate [2-oxoglutarate(2−)]: CHEBI:16810; formula C5H4O5, charge -2; SMILES O=C([O-])CCC(=O)C(=O)[O-]
- O2 [dioxygen]: CHEBI:15379; formula O2, charge 0; SMILES O=O
Right side:
- N(4)-acetylcytidine [N4-acetylcytidine]: CHEBI:70989; formula C11H15N3O6, charge 0; SMILES CC(=O)Nc1ccn([C@@H]2O[C@H](CO)[C@@H](O)[C@H]2O)c(=O)n1
- formaldehyde: CHEBI:16842; formula CH2O, charge 0; SMILES C=O
- succinate [succinate(2−)]: CHEBI:30031; formula C4H4O4, charge -2; SMILES O=C([O-])CCC(=O)[O-]
- CO2 [carbon dioxide]: CHEBI:16526; formula CO2, charge 0; SMILES O=C=O
Status: approved, chemically balanced.

Literature: PMID:41404801

These participants make up RHEA:88927: N(4)-acetyl-2'-O-methylcytidine + 2-oxoglutarate + O2 = N(4)-acetylcytidine + formaldehyde + succinate + CO2
